# kdpE regulon

Organism: Escherichia coli K-12 MG1655
Source: CoryneRegNet 7

Activated targets (4):
Operon starting at b4513
  - kdpC (b0696), K(+) transporting P-type ATPase subunit KdpC: experimental (RegulonDB)
  - kdpF (b4513), K(+) transporting P-type ATPase subunit KdpF: site TGTAAAAAAAGTATAAA, experimental (RegulonDB)
  - kdpA (b0698), K(+) transporting P-type ATPase subunit KdpA: experimental (RegulonDB)
  - kdpB (b0697), K(+) transporting P-type ATPase subunit KdpB: experimental (RegulonDB)

Regulator gene: b0694, DNA-binding transcriptional dual regulator KdpE
